# BCL2
Organism: Homo sapiens
Protein name: Apoptosis regulator Bcl-2

Ligands in cell-cell communication lists:
- IL3 (Interleukin-3): listed by NicheNet v2